EP300 (EP300 lysine acetyltransferase)
Homo sapiens, PhosphoSitePlus regulatory sites

Protein type: ACETYLTRANSFERASE; Acetyltransferase; EC 2.3.1.48; Motility/polarity/chemotaxis; Nuclear receptor co-regulator; Transcription, coactivator/corepressor
UniProt: Q09472

Modified sites with a known effect (15):
- S12 phosphorylation: VVEPGPPsAKRPKLS | function: acetylation; molecular association, regulation; enzymatic activity, induced | process: cell differentiation, induced; transcription, induced; signaling pathway regulation | protein binding: CTNNB1 (induced) | note: C/EBP-beta acetylation induced, induces cancer-associated muscle wasting; Wnt/Beta- catenin signaling pathway | PMID 22465714; 33355181
- S89 phosphorylation: SELLRSGsSPNLNMG | function: acetylation; molecular association, regulation; intracellular localization; enzymatic activity, inhibited; phosphorylation | process: carcinogenesis, induced; cell motility, induced; transcription, induced; transcription, inhibited | protein binding: PPAR-gamma (disrupted); LRP6 (induced); 14-3-3 zeta (induced); RARG (disrupted); Exportin-1 (disrupted); TR-beta1 (disrupted); RXRA (disrupted) | PMID 11020388; 11518699; 12379484; 15006641; 21940946; 26140605; 34261798; 35409338; 38267537
- S106 phosphorylation: GPGQVMAsQAQQSSP | function: molecular association, regulation; acetylation; protein stabilization; enzymatic activity, induced | protein binding: NBS1 (induced) | note: required for NBS1 stability; regulates stability of NBS1 and its recruitment into damaged DNA | PMID 20471956; 21108945
- R754 monomethylation: PPMGYGPrMQQPSNQ | function: molecular association, regulation | process: cell cycle regulation; DNA repair, induced; transcription, induced | protein binding: BRCA1 (induced) | PMID 21245169
- K1020 acetylation: EERSTELkTEIKEEE | function: activity, inhibited | process: transcription, inhibited | PMID 15632193
- K1020 sumoylation: EERSTELkTEIKEEE | function: molecular association, regulation | process: transcription, inhibited | protein binding: HDAC6 (induced) | PMID 12718889
- K1024 sumoylation: TELKTEIkEEEDQPS | function: molecular association, regulation | process: transcription, inhibited | protein binding: HDAC6 (induced) | PMID 12718889
- K1024 acetylation: TELKTEIkEEEDQPS | function: activity, inhibited | process: transcription, inhibited | PMID 15632193
- S1038 phosphorylation: STSATQSsPAPGQSK | function: protein degradation; acetylation | process: cell cycle regulation; carcinogenesis, induced; chromatin organization, altered; cell motility, induced; cell growth, induced; transcription, inhibited | note: Decrease histone H3-acetylation | PMID 24530506
- S1834 phosphorylation: MLRRRMAsMQRTGVV | function: acetylation; molecular association, regulation | process: transcription, induced | protein binding: CAF-1A (induced) | PMID 16024795; 16926151; 33172955
- S2039 phosphorylation: GLGQVGIsPLKPGTV | domain Creb_binding | function: protein degradation; acetylation | process: cell cycle regulation; carcinogenesis, induced; chromatin organization, altered; cell motility, induced; cell growth, induced; transcription, inhibited | note: Decrease histone H3-acetylation | PMID 24530506
- R2142 methylation: PMQAGVQrAGLPQQQ | function: molecular association, regulation | process: transcription, induced | protein binding: GRIP1 (disrupted) | PMID 15731352
- S2279 phosphorylation: PVQPNPMsPQQHMLP | function: molecular association, regulation; enzymatic activity, induced | process: transcription, altered | protein binding: SP1 (effect not reported) | note: controls EGF-induced keratin 16 promoter activity ; regulates HAT activity of p300 | PMID 17623675
- S2315 phosphorylation: RSPQPVPsPRPQSQP | function: molecular association, regulation; enzymatic activity, induced | process: transcription, altered | protein binding: SP1 (effect not reported) | note: controls EGF-induced keratin 16 promoter activity ; regulates HAT activity of p300 | PMID 17623675
- S2366 phosphorylation: MEQGHFAsPDQNSML | function: molecular association, regulation; enzymatic activity, induced | process: transcription, altered | protein binding: SP1 (effect not reported) | note: controls EGF-induced keratin 16 promoter activity ; regulates HAT activity of p300 | PMID 17623675
